SLC11A1 (Homo sapiens): relations recorded in Comparative Toxicogenomics Database

SLC11A1 is affected by 17beta-estradiol [PMID 31614463]; 4,4'-sulfonyldiphenol [PMID 31601247]; Arsenic Trioxide [PMID 20458559]; Mercury [PMID 19937285]; Yessotoxin [PMID 30679557]; benzo[a]pyrene [PMID 27901495]; bisphenol A [PMID 32028606]; cadmium dichloride [PMID 27647474]; cyclosporin A [PMID 27989131]; methotrexate [PMID 17400583]; ozone [PMID 35430440]; perfluorooctanoic acid [PMID 37738295]; triclosan [PMID 30510588]; tris(2-butoxyethyl) phosphate [PMID 29024780].